2,2'-dihydroxyketocarotenoids biosynthesis

6 reactions in ModelSEED biochemistry, ordered through shared intermediates.

1. unnamed reaction (rxn42469): NADH + O2 + H+ + Adonixanthin => H2O + NAD + 2-hydroxyadonixanthin
2. unnamed reaction (rxn40656): NADH + O2 + H+ + 2-hydroxyadonixanthin => H2O + NAD + 2,2'-dihydroxyadonixanthin
3. unnamed reaction (rxn45362): NADH + O2 + H+ + 3,3'-dihydroxy-4,4'-diketo-beta,beta-carotene => H2O + NAD + 2-hydroxyastaxanthin
4. unnamed reaction (rxn43256): NADH + O2 + H+ + 2-hydroxyastaxanthin => H2O + NAD + 2,2'-dihydroxyastaxanthin
5. unnamed reaction (rxn48555): NADH + O2 + H+ + Canthaxanthin => H2O + NAD + 2-hydroxycanthaxanthin
6. unnamed reaction (rxn42043): NADH + O2 + H+ + 2-hydroxycanthaxanthin => H2O + NAD + 2,2'-dihydroxycanthaxanthin

Classes: C40 Carotenoid Biosynthesis; Tetraterpenoid Biosynthesis; Carotenoid Biosynthesis; Metabolic Clusters; Terpenoid Biosynthesis; Secondary Metabolite Biosynthesis